EC 3.5.1.12, biotinidase (SABIO-RK enzyme)
Other names: biotin-amide amidohydrolase; amidohydrolase biotinidase
Class: Hydrolases > Acting on carbon-nitrogen bonds, other than peptide bonds > In linear amides

Reactions measured:
- H2O + Biotin amide <-> NH3 + Biotin
- H2O + N6-D-Biotinyl-L-lysine <-> L-Lysine + Biotin
- H2O + Biotinyl-6-aminoquinoline <-> Biotin + 6-Aminoquinoline